Pathway figure: Mechanism of Dendrobium officinale as a Treatment for Hyperlipidemia Based on Network Pharmacology and Experimental Validation
Paper: The Mechanism of Dendrobium officinale as a Treatment for Hyperlipidemia Based on Network Pharmacology and Experimental Validation. Lin-Zi Li, et al. Evid Based Complement Alternat Med. 2022;2022:5821829. PMC9056230, F7
Possible Homo sapiens genes, matched automatically to the figure's text: PRKAA1, PRKAA2, PRKAB1, PRKAB2, PRKAG1, PRKAG2, PRKAG3, PPARA, PPARD, PPARG, CD36, FAT1, HIF1A, EPAS1, HIF3A, ARNT, ARNT2, BMAL1

Caption: Compounds-targets-pathways for DO against hyperlipidemia network analysis. By assembling the core pathways acquired by analyzing C-T-P network (the green node refers to the compound, the red stands for the pathway, and the blue means the target), naringenin (MOL004328, degree = 37), isorhamnetin (MOL000354, degree = 37) and taxifolin (MOL004576, degree = 12) have a higher degree, indicating more mutual effect with targets and signaling pathway might be the core active compounds on anti-hyperlipidemia. By analyzing C-T-P network, we picked out 5 important signaling pathways that were significantly associated with DO treatment of hyperlipidemia. The 5 of chosen pathways including insulin resistance (degree = 8), Nonalcoholic fatty liver disease (degree = 8), Pathways in cancer (degree = 8), AMPK signaling pathway (degree = 7) and thyroid hormone signaling pathway (degree = 7).
